MIBiG BGC0001484: 2'-chloropentostatin, 2'-amino-2'-deoxyadenosine

Organism: Actinomadura sp. ATCC 39365 (NCBI taxon 1676613)
Biosynthetic class: other
Locus: KP025768.1
Annotation: completeness unknown, quality questionable.

Compounds
- 2'-chloropentostatin: C21H27ClN10O7, 566.1753 Da; SMILES C1[C@H](C2=C(NC=N1)N(C=N2)[C@H]3[C@@H]([C@@H]([C@H](O3)CO)O)Cl)O/C1=NC2=C(C(=N1)N)N=CN2[C@H]3[C@@H]([C@@H]([C@H](O3)CO)O)N; bioactivity: antiviral at 2.5 micromolar, antibacterial at 0.005 µg/mL, cytotoxic
- 2'-amino-2'-deoxyadenosine: C10H14N6O3, 266.1127 Da; SMILES N[C@@H]1[C@H](O)[C@@H](CO)O[C@H]1N1C=NC2=C1N=CN=C2N; bioactivity: cytotoxic, antiviral at 76.0 picomolar; database ids npatlas:NPA01164

Genes, in cluster order
- APC23279.1: hypothetical protein
- AKQ99277.1: pentachlorophenol 4-monooxygenase. predicted role: biosynthetic, additional
- AKQ99278.1: XRE family transcriptional regulator. predicted role: other
- AKQ99279.1: s-adenosyl methyltransferase. predicted role: other
- AKQ99280.1: bacterial regulatory proteins,tetR family
- AKQ99281.1: methyltransferase type 11. predicted role: biosynthetic, additional
- AKQ99282.1: hypothetical protein
- AKQ99283.1: cation/H(+) antiporter. predicted role: transport
- AKQ99284.1: major facilitator superfamily. predicted role: transport
- AKQ99285.1: ATP phosphoribosyltransferase
- AKQ99286.1: short-chain dehydrogenase. predicted role: biosynthetic, additional; domain order PKS_KR
- AKQ99287.1: SAICAR synthetase
- AKQ99288.1: aminotransferase. predicted role: biosynthetic, additional; domain order Aminotran_3
- AKQ99289.1: dehydrogenase. predicted role: biosynthetic, additional
- AKQ99290.1: ABC transporter,partial. predicted role: transport
- AKQ99291.1: ABC transporter. predicted role: transport
- AKQ99292.1: NUDIX hydrolase
- APC23280.1: phosphoribosyl isomerase A
- AKQ99293.1: ATP phosphoribosyltransferase
- AKQ99294.1: hydrolase. predicted role: biosynthetic, additional
- AKQ99295.1: ABC transporter substrate-binding protein
- AKQ99296.1: sugar ABC transporter permease. predicted role: transport
- AKQ99297.1: ABC transporter permease
- AKQ99298.1: hypothetical protein
- AKQ99299.1: hypothetical protein
- AKQ99300.1: pfkB family carbohydrate kinase. predicted role: biosynthetic, additional
- AKQ99301.1: bacterial regulatory protein,gntR family. predicted role: regulatory
- AKQ99302.1: bacterial regulatory protein,luxR family
- AKQ99303.1: hypothetical protein
- AKQ99304.1: alpha/beta hydrolase family. predicted role: biosynthetic, additional; domains Abhydrolase_6
- APC23281.1: alpha/beta hydrolase. predicted role: biosynthetic, additional

References: PMID 28258148, doi:10.7164/antibiotics.38.1008, doi:10.1128/aem.00078-17, doi:10.7164/antibiotics.38.1344